# FBXO15
Type: protein
Organism: Homo sapiens
Identifier: Q8NCQ5
Protein name: F-box only protein 15

Curated causal relations that act on it:
- Cullin 1-RBX1-Skp1 (complex: RBX1, SKP1, CUL1) destabilizes FBXO15 by polyubiquitination.
  Evidence (PMID 24703837; Homo sapiens, A549-CR cell): Fbxo15 Targets CLS1 Protein for Ubiquitination and Degradation to Disrupt Mitochondrial Function. S. aureus infection induces expression of a kinase, PINK1, that phosphorylates an indispensable protein CLS1, which in turn triggers CLS1 ubiquitination and degradation by the F box protein (SCFFbxo15).